1-[4,5,7,10-tetrahydroxy-3-(3-oxobutanoyl)anthracen-2-yl]pentane-1,2,4-trione (cpd24320) in ModelSEED biochemistry

formula C23H16O9, charge -2, mass 437.0; SMILES CC(=O)[CH-]C(=O)C(=O)c1cc2cc3cc(O)cc(O)c3c([O-])c2c(O)c1C(=O)CC(C)=O; InChIKey DVKUYLIKHYAIMK-UHFFFAOYSA-M

MetaCyc CPD-14365

Formed in:
- Acetoacetate + CPD-14357 <=> CO2 + 1-[4,5,7,10-tetrahydroxy-3-(3-oxobutanoyl)anthracen-2-yl]pentane-1,2,4-trione + Polyketide-ACP-Proteins (rxn23640)
Consumed in:
- O2 + H+ + 1-[4,5,7,10-tetrahydroxy-3-(3-oxobutanoyl)anthracen-2-yl]pentane-1,2,4-trione => H2O + premithramycinone G (rxn23642)